# Ichthyotherol
KEGG compound C08452
Also called: 2H-Pyran-3-ol, tetrahydro-2-(1-nonene-3,5,7-triynyl)-, (2S-(2alpha(E),3beta))-

[Properties]
* Formula: C14H14O2
* Exact mass: 214.0994
* Mol weight: 214.2598

[Cross-references]
* CAS: 2294-61-3
* PubChem: 10645
* ChEBI: 5861
* KNApSAcK: C00001286
* NIKKAJI: J17.225A
